MNXR203082: reaction in the MetaNetX namespace

Reaction: (S)-malate + a quinone = enol-oxaloacetate + a quinol
Mass and charge balanced.

The same reaction in each source database:
- Rhea 79831: (S)-malate + a quinone = enol-oxaloacetate + a quinol
